MNXR201108: reaction in the MetaNetX namespace

Reaction: (2R)-2-hydroperoxydodecanoate (MNXM1114788) + H(+) (MNXM1) = CO2 (MNXM13) + undecanal (MNXM29216) + H2O (WATER)
Mass and charge balanced.
Compounds:
- (2R)-2-hydroperoxydodecanoate (MNXM1114788; chebi:149611), C12H23O4, charge -1, SMILES CCCCCCCCCC[C@@H](OO)C(=O)[O-]
- H(+) (MNXM1; mnx:PROTON), H, charge 1, SMILES [H+]
- CO2 (MNXM13; chebi:16526), CO2, charge 0, SMILES O=C=O
- undecanal (MNXM29216; chebi:46202), C11H22O, charge 0, SMILES CCCCCCCCCCC=O
- H2O (WATER; mnx:WATER), H2O, charge 0, SMILES [H]O[H]

The same reaction in each source database:
- Rhea 68484: (2R)-2-hydroperoxydodecanoate + H(+) = undecanal + CO2 + H2O
